T-box(Tyr) regulon
Lactobacillus helveticus DPC 4571, RegPrecise 3

Biological process: Amino acid metabolism
Effector: Tyr-tRNA
Regulator family: RF00230
Regulog: T-box(Tyr) - Lactobacillaceae
Regulator type: RNA regulatory element
Size: 2 genes in 2 operons
Method: comparative genomics reconstruction; positions are relative to the first gene's start codon

Regulated operons:
- tyrT. Element: TCAACAATCAACGAC... at -243 (score 68.9). Genes: tyrT (lhv_0562): Predicted tyrosine transporter, NhaC family.
- tyrS. Element: TAACTAACGAATGAG... at -219 (score 49.9). Genes: tyrS (lhv_0208): Tyrosyl-tRNA synthetase (EC 6.1.1.1) ## cluster 1.
